# sl, small wing (Drosophila melanogaster)

Lipid-related gene in the LIPID MAPS Proteome Database (LMP009104). Gene ID 32601. UniProt Q9VXH3.

Synonyms: CG4200; Dmel\CG4200; DPLCgamma; p145; PLC; PLC&ygr;; plc-gamma; PLC-gamma; PLC-gamma D; plc-gammad; PLC-gammaD; Plcgamma; PLCgamma; PLCgammaDmel
Map Location: 14B15-14B17
Catalytic Activity: 1-phosphatidyl-1D-myo-inositol 4,5- bisphosphate + H(2)O = 1D-myo-inositol 1,4,5-trisphosphate + diacylglycerol.
Similarity: Contains 1 C2 domain.
Similarity: Contains 1 PH domain.
Similarity: Contains 1 PI-PLC X-box domain.
Similarity: Contains 1 PI-PLC Y-box domain.
Similarity: Contains 1 SH3 domain.
Similarity: Contains C2 domain.
Similarity: Contains Cdomain.
Similarity: Contains PH domain.
Similarity: Contains PI-PLC X-box domain.
Similarity: Contains PI-PLC Y-box domain.
GO function: calcium ion binding (IEA); phosphatidylinositol phospholipase C activity (IEA); signal transducer activity (IEA)
GO process: border follicle cell migration (IGI); intracellular signal transduction (IEA); negative regulation of cell differentiation (IMP); negative regulation of epidermal growth factor receptor signaling pathway (IGI); phospholipid catabolic process (IEA); positive regulation of cell growth (IMP); response to insulin (IGI)
Domains: C2 domain; EF-hand domain pair; PLC-like phosphodiesterase, TIM beta/alpha-barrel domain; Phosphatidylinositol-4, 5-bisphosphate phosphodiesterase gamma; Phosphoinositide phospholipase C family; Phospholipase C, phosphatidylinositol-specific , X domain; Phospholipase C, phosphatidylinositol-specific, Y domain; Phospholipase C, phosphoinositol-specific, EF-hand-like; Pleckstrin homology domain; Pleckstrin homology-like domain; SH2 domain; SH3_domain